UDP-N-acetyl-alpha-D-glucosamine biosynthesis in Coxiella burnetii (strain RSA 493 / Nine Mile phase I)

Class: Nucleotide-sugar biosynthesis

Sub-pathway: N-acetyl-alpha-D-glucosamine 1-phosphate from alpha-D-glucosamine 6-phosphate (route II)
Step 2 of 2: Bifunctional protein GlmU, gene glmU (CBU_1947), UniProt Q83AF3, EC 2.7.7.23, 2.3.1.157
  alpha-D-glucosamine 1-phosphate + acetyl-CoA = N-acetyl-alpha-D-glucosamine 1-phosphate + CoA + H(+) [RHEA:13725]
  N-acetyl-alpha-D-glucosamine 1-phosphate + UTP + H(+) = UDP-N-acetyl-alpha-D-glucosamine + diphosphate [RHEA:13509]
  Cofactors: Mg(2+)
  Location: Cytoplasm
  Evidence for the pathway: by sequence model

Sub-pathway: UDP-N-acetyl-alpha-D-glucosamine from N-acetyl-alpha-D-glucosamine 1-phosphate
Step 1 of 1: Bifunctional protein GlmU, gene glmU (CBU_1947), UniProt Q83AF3, EC 2.7.7.23, 2.3.1.157
  alpha-D-glucosamine 1-phosphate + acetyl-CoA = N-acetyl-alpha-D-glucosamine 1-phosphate + CoA + H(+) [RHEA:13725]
  N-acetyl-alpha-D-glucosamine 1-phosphate + UTP + H(+) = UDP-N-acetyl-alpha-D-glucosamine + diphosphate [RHEA:13509]
  Cofactors: Mg(2+)
  Location: Cytoplasm
  Function: Catalyzes the last two sequential reactions in the de novo biosynthetic pathway for UDP-N-acetylglucosamine (UDP-GlcNAc). The C-terminal domain catalyzes the transfer of acetyl group from acetyl coenzyme A to glucosamine-1-phosphate (GlcN-1-P) to produce N-acetylglucosamine-1-phosphate (GlcNAc-1-P), which is converted into UDP-GlcNAc by the transfer of uridine 5-monophosphate (from uridine 5-triphosphate), a reaction catalyzed by the N-terminal domain.
  Evidence for the pathway: by sequence model
